EC 1.14.14.87: 2-hydroxyisoflavanone synthase

Reaction catalysed:
- (2S)-liquiritigenin + reduced [NADPH--hemoprotein reductase] + O2 = (2R,3S)-2,4',7-trihydroxyisoflavanone + oxidized [NADPH--hemoprotein reductase] + H2O + H(+)
- (2S)-naringenin + reduced [NADPH--hemoprotein reductase] + O2 = 2-hydroxy-2,3-dihydrogenistein + oxidized [NADPH--hemoprotein reductase] + H2O + H(+)
Other names: CYT93C; isoflavonoid synthase
Comments:
- A cytochrome P450 (heme thiolate) protein found in plants.
- The reaction involves the migration of the 2-phenyl group of the flavanone to the 3-position of the isoflavanone.
- The 2-hydroxyl group is derived from the oxygen molecule.
- EC 4.2.1.105 acts on the products with loss of water and formation of genistein and daidzein, respectively.
- Formerly EC 1.14.13.136.
Class: Oxidoreductases (EC 1.-.-.-) > Acting on paired donors, with incorporation or reduction of molecular oxygen. The oxygen incorporated need not be derived from O2 (EC 1.14.-.-) > With reduced flavin or flavoprotein as one donor, and incorporation of one atom of oxygen (EC 1.14.14.-)
Rhea reactions: (2S)-liquiritigenin + reduced [NADPH--hemoprotein reductase] + O2 = (2R,3S)-2,4',7-trihydroxyisoflavanone + oxidized [NADPH--hemoprotein reductase] + H2O + H(+) (RHEA:31723); (2S)-naringenin + reduced [NADPH--hemoprotein reductase] + O2 = 2-hydroxy-2,3-dihydrogenistein + oxidized [NADPH--hemoprotein reductase] + H2O + H(+) (RHEA:35487)
Cofactors recorded on its proteins: heme (3)

Swiss-Prot proteins (3 in 3 organisms):
- Glycine max (Soybean) (Glycine hispida): IFS2 (Q9SWR5)
- Glycyrrhiza echinata (Licorice): CYP93C2 (Q9SXS3)
- Glycyrrhiza uralensis (Chinese licorice) (Glycyrrhiza shiheziensis): CYP93C2 (G4XV71)
